# Biciromab (USAN/INN)
KEGG drug D03111
Also called: Fibriscint (TN)

## Properties
- Type: Monoclonal antibody

## Efficacy
- Diagnostic aid, Antifibrin antibody

## Targets
- fibrin

## Cross-references
- CAS: 138783-13-8
- PubChem: 17397266
